MNXR183821: geraniol 8-hydroxylase

Reaction: (6E)-8-hydroxygeraniol (MNXM1107746) + Flavin (MNXM729101) + H2O (WATER) = Reduced flavin (MNXM728242) + O2 (MNXM735438) + (2E)-geraniol (MNXM740315)
Not balanced or not checked.
Compounds:
- (6E)-8-hydroxygeraniol (MNXM1107746; chebi:64235), C10H18O2, charge 0, SMILES C/C(=C\CC/C(C)=C/CO)CO
- Flavin (MNXM729101; seedM:cpd11630), C12H9N4O2*, charge 0, SMILES [*]N1C2=CC(C)=C(C)C=C2N=C2C(=O)NC(=O)N=C21
- H2O (WATER; mnx:WATER), H2O, charge 0, SMILES [H]O[H]
- Reduced flavin (MNXM728242; seedM:cpd21035), C12H11N4O2*, charge 0, SMILES [*]N1C2=CC(C)=C(C)C=C2NC2C(=O)NC(=O)N=C21
- O2 (MNXM735438; chebi:15379), O2, charge 0, SMILES O=O
- (2E)-geraniol (MNXM740315; chebi:17447), C10H18O, charge 0, SMILES CC(C)=CCC/C(C)=C/CO
EC numbers: 1.14.14.83 (geraniol 8-hydroxylase)

The same reaction in each source database:
- ModelSEED rxn41041: O2 + Geraniol + Reduced flavin = H2O + H+ + Flavin + 8-Hydroxygeraniol
